PGM1 (phosphoglucomutase 1)
Signalling relations curated in SPIKE. Organism: Homo sapiens.

Interacts with: S100B (IP) [PMID 16189514]; S100A1 (IP) [PMID 16189514]